Pathway figure: Simvastatin and dLGG mediate formation of oxylipin mediators by regulation of MAPK-induced cPLA2 activation and downstream signaling cascades
Paper: Simvastatin and a Plant Galactolipid Protect Animals from Septic Shock by Regulating Oxylipin Mediator Dynamics through the MAPK-cPLA2 Signaling Pathway. Maria Karmella Apaya, et al. Mol Med. 2015;21(1):988-1001. PMC4982475, F6
Candidate Homo sapiens genes, from OCR of the figure and alias matching: LBP, LOX, LTA, ELK1

Caption: Simvastatin and dLGG mediate formation of oxylipin mediators by regulation of MAPK-induced cPLA2 activation and downstream signaling cascades. Proposed working model for the inhibitory effect of simvastatin and dLGG on endotoxin-induced activation of MAPK signaling and translocation of cPLA2. Free fatty acids are released and subsequently acted upon by various enzymes, LOX, COX, CYP450 and sEH. Balancing of intra- and extracellular cascade responses between proinflammation and antiinflammation are important in early sepsis, as it determines the fate of the organism either toward resolution and homeostasis or systemic inflammation and death.
